Lipoprotein biosynthesis (diacylglyceryl transfer) in Verminephrobacter eiseniae (strain EF01-2)

Class: Protein modification

Member: Phosphatidylglycerol--prolipoprotein diacylglyceryl transferase, gene lgt (Veis_3224), UniProt A1WMU7, EC 2.5.1.145
  L-cysteinyl-[prolipoprotein] + a 1,2-diacyl-sn-glycero-3-phospho-(1'-sn-glycerol) = an S-1,2-diacyl-sn-glyceryl-L-cysteinyl-[prolipoprotein] + sn-glycerol 1-phosphate + H(+) [RHEA:56712]
  Location: Cell inner membrane; Multi-pass membrane protein
  Function: Catalyzes the transfer of the diacylglyceryl group from phosphatidylglycerol to the sulfhydryl group of the N-terminal cysteine of a prolipoprotein, the first step in the formation of mature lipoproteins.
  Evidence for the pathway: by sequence model
